# UBE2K
Type: protein
Organism: Homo sapiens
Identifier: P61086
Protein name: Ubiquitin-conjugating enzyme E2 K

Curated causal relations that act on it:
Ub:E1 (UBA1 substrate) (complex: UBA1, Ubiquitin) up-regulates the activity of UBE2K by ubiquitination.
  Evidence (PMID 34199813; Homo sapiens): The ubiquitination process is mediated sequentially by three classes of enzymes consisting of a Ub-activating enzyme E1, a Ub-conjugating enzyme E2, and a Ub ligase E3. Ub is first activated by E1 in an adenosine 5′-triphosphate (ATP)-dependent manner t

Ub:E1 (UBA6 substrate) (complex: UBA6, Ubiquitin) up-regulates the activity of UBE2K by ubiquitination.
  Evidence (PMID 34199813; Homo sapiens): The ubiquitination process is mediated sequentially by three classes of enzymes consisting of a Ub-activating enzyme E1, a Ub-conjugating enzyme E2, and a Ub ligase E3. Ub is first activated by E1 in an adenosine 5′-triphosphate (ATP)-dependent manner t